HINT1: pathway-derived functional interactions
Reactome functional interaction network. Organism: Homo sapiens.

HINT1 is acted on by [activation, catalysis] SIRT1.
HINT1 is acted on by [activation, same complex, shared input] MITF.
HINT1 is acted on by [expression control] GATA1.
HINT1 is functionally linked, without direction, to [catalysis, inhibition] CREBBP.
HINT1 is functionally linked, without direction, to [same complex, same reaction, shared input] CTNNB1, LEF1, TCF7, TCF7L1, TCF7L2.
HINT1 is functionally linked, without direction, to [same complex, shared input] HDAC1, KARS1, SIN3A.